One subsystem of iSSON_1240, a genome-scale metabolic model of Shigella sonnei Ss046: 1 reaction and 1 gene.

1. 3-oxoadipyl-CoA thiolase, EC 2.3.1.16, 2.3.1.174
   Coenzyme A + 3-Oxoadipyl-CoA → Acetyl-CoA + Succinyl-CoA  (cytosol)
   Genes: yqeF [SSON_3004]

Subsystem: Benzoate degradation